MNXR205685: reaction in the MetaNetX namespace

Reaction: CDP-choline + 1-Alkyl-2-acetyl-sn-glycerol = CMP + PC(18:1(9Z)e/2:0)
Not balanced or not checked.
Compounds:
- CDP-choline (MNXM1103046; chebi:58779), C14H25N4O11P2, charge -1, SMILES C[N+](C)(C)CCOP(=O)([O-])OP(=O)([O-])OC[C@H]1O[C@@H](N2C=CC(N)=NC2=O)[C@H](O)[C@@H]1O
- 1-Alkyl-2-acetyl-sn-glycerol (MNXM1563625; vmhM:C03820), C5H9O4*, charge 0, SMILES [*]OC[C@H](CO)OC(C)=O
- CMP (MNXM1103302; chebi:60377), C9H12N3O8P, charge -2, SMILES NC1=NC(=O)N([C@@H]2O[C@H](COP(=O)([O-])[O-])[C@@H](O)[C@H]2O)C=C1
- PC(18:1(9Z)e/2:0) (MNXM1370805; chebi:177262), C28H56NO7P, charge 0, SMILES CCCCCCCC/C=C\CCCCCCCCOC[C@H](COP(=O)([O-])OCC[N+](C)(C)C)OC(C)=O

The same reaction in each source database:
- VMH HMR_7610: CDPcholine + 1-Alkyl-2-acetyl-sn-glycerol => CMP + 1-alkyl 2-acteylglycerol 3-phosphocholine
